One subsystem of iSFxv_1172, a genome-scale metabolic model of Shigella flexneri 2002017: 45 reactions and 70 genes.

1. ATP synthase (four protons for one ATP) (periplasm), EC 3.6.3.14
   ADP [cytosol] + 4 H+ [periplasm] + Phosphate [cytosol] ⇌ ATP [cytosol] + H2O [cytosol] + 3 H+ [cytosol]
   Genes: ((atpF [SFxv_4159] and atpE [SFxv_4160] and atpB [SFxv_4161]) and (atpC [SFxv_4153] and atpD [SFxv_4154] and atpG [SFxv_4155] and atpA [SFxv_4156] and atpH [SFxv_4157]) and atpI [SFxv_4162]) or ((atpF [SFxv_4159] and atpE [SFxv_4160] and atpB [SFxv_4161]) and (atpC [SFxv_4153] and atpD [SFxv_4154] and atpG [SFxv_4155] and atpA [SFxv_4156] and atpH [SFxv_4157]))

2. Gamma-butyrobetainyl-CoA: carnitine CoA transferase, EC 2.8.3.21
   Gamma-butyrobetainyl-CoA + L-Carnitine ⇌ L-Carnitinyl-CoA + Gamma-butyrobetaine  (cytosol)
   Genes: caiB [SFxv_0036]

3. Carnitine-CoA racemase, EC 5.1.1
   L-Carnitinyl-CoA ⇌ D-carnitinyl-CoA  (cytosol)
   Genes: caiD [SFxv_0034]

4. Crotonobetainyl-CoA: carnitine CoA transferase, EC 2.8.3.21
   L-Carnitine + Crotonobetainyl-CoA ⇌ L-Carnitinyl-CoA + Crotonobetaine  (cytosol)
   Genes: caiB [SFxv_0036]

5. Carnityl-CoA dehydratse, EC 4.2.1.149
   L-Carnitinyl-CoA ⇌ Crotonobetainyl-CoA + H2O  (cytosol)
   Genes: caiD [SFxv_0034]

6. Crotonobetaine-CoA Ligase
   ATP + CoA + Crotonobetaine → ADP + Crotonobetainyl-CoA + Phosphate  (cytosol)
   Genes: caiC [SFxv_0035]

7. Carnitine-CoA Ligase
   ATP + CoA + L-Carnitine → ADP + L-Carnitinyl-CoA + Phosphate  (cytosol)
   Genes: caiC [SFxv_0035]

8. D-Carnitine-CoA Ligase
   ATP + CoA + D-Carnitine → ADP + D-carnitinyl-CoA + Phosphate  (cytosol)
   Genes: caiC [SFxv_0035]

9. Cytochrome oxidase bd (ubiquinol-8: 2 protons) (periplasm)
   2 H+ [cytosol] + 0.5 O2 [cytosol] + Ubiquinol-8 [cytosol] → H2O [cytosol] + 2 H+ [periplasm] + Ubiquinone-8 [cytosol]
   Genes: (appC [SFxv_1062] and appB [SFxv_1063]) or (cydA [SFxv_0621] and cydB [SFxv_0620])

10. Glycerol-3-phosphate dehydrogenase (ubiquinone-8)
   Glycerol 3-phosphate + Ubiquinone-8 → Dihydroxyacetone phosphate + Ubiquinol-8  (cytosol)
   Genes: (glpA [SFxv_2564] and glpB [SFxv_2565] and glpC [SFxv_2566]) or glpD [SFxv_3764]

11. Glucose dehydrogenase (ubiquinone-8 as acceptor) (periplasm)
   D-Glucose [periplasm] + H2O [periplasm] + Ubiquinone-8 [cytosol] → D-Gluconate [periplasm] + H+ [periplasm] + Ubiquinol-8 [cytosol]
   Genes: gcd [SFxv_0127] or yliI [SFxv_0857]

12. Hydrogenase (ubiquinone-8: 2 protons) (periplasm)
   Hydrogen [cytosol] + 2 H+ [cytosol] + Ubiquinone-8 [cytosol] → 2 H+ [periplasm] + Ubiquinol-8 [cytosol]
   Genes: (hyaA [SFxv_1056] and hyaB [SFxv_1057] and hyaC [SFxv_1058]) or (hybC [SFxv_3337] and hybB [SFxv_3338] and hybA [SFxv_3339] and hybO [SFxv_3340])

13. L-Lactate dehydrogenase (ubiquinone), EC 1.1.2.3
   L-Lactate + Ubiquinone-8 → Pyruvate + Ubiquinol-8  (cytosol)
   Genes: lldD [SFxv_3972] or (ykgE [SFxv_0275] and ykgF [SFxv_0274] and ykgG [SFxv_0273])

14. Pyruvate oxidase
   H2O + Pyruvate + Ubiquinone-8 → Acetate + CO2 + Ubiquinol-8  (cytosol)
   Genes: poxB [SFxv_0895]

15. D-lactate dehydrogenase
   D-Lactate + Ubiquinone-8 → Pyruvate + Ubiquinol-8  (cytosol)
   Genes: dld [SFxv_2450]

16. NADH dehydrogenase (ubiquinone-8 & 3 protons) (periplasm), EC 1.6.5.3
   4 H+ [cytosol] + NADH [cytosol] + Ubiquinone-8 [cytosol] → 3 H+ [periplasm] + NAD+ [cytosol] + Ubiquinol-8 [cytosol]
   Genes: nuoN [SFxv_2596] and nuoM [SFxv_2597] and nuoL [SFxv_2598] and nuoK [SFxv_2599] and nuoJ [SFxv_2600] and nuoI [SFxv_2601] and nuoH [SFxv_2602] and nuoG [SFxv_2603] and nuoF [SFxv_2604] and nuoE [SFxv_2605] and nuoC [SFxv_2606] and nuoB [SFxv_2607] and nuoA [SFxv_2608]

17. NADH dehydrogenase (ubiquinone-8 )
   H+ + NADH + Ubiquinone-8 → NAD+ + Ubiquinol-8  (cytosol)
   Genes: ndh [SFxv_1266]

18. NADPH Quinone Reductase (Ubiquinone-8)
   H+ + NADPH + Ubiquinone-8 → NADP+ + Ubiquinol-8  (cytosol)
   Genes: mdaB [SFxv_3369]

19. NAD transhydrogenase, EC 1.6.1.3, 1.6.1.2, 1.6.1.1
   NAD+ + NADPH → NADH + NADP+  (cytosol)
   Genes: sthA [SFxv_4407] or (pntB [SFxv_1819] and pntA [SFxv_1820])

20. Nitrate reductase (Ubiquinol-8) (periplasm)
   2 H+ [cytosol] + Nitrate [cytosol] + Ubiquinol-8 [cytosol] → H2O [cytosol] + 2 H+ [periplasm] + Nitrite [cytosol] + Ubiquinone-8 [cytosol]
   Genes: narG [SFxv_1400] and narH [SFxv_1401] and narJ [SFxv_1402] and narI [SFxv_1403]

21. Nitrite Reductase (NADH), EC 1.7.1.4, 1.7.1.15
   5 H+ + 3 NADH + Nitrite → 2 H2O + 3 NAD+ + Ammonium  (cytosol)
   Genes: nirB [SFxv_3695] and nirD [SFxv_3696]

22. Quinol monooxygenase (Ubiquinol-8)
   2 O2 + Ubiquinol-8 → 2 H+ + 2 Superoxide anion + Ubiquinone-8  (cytosol)
   Genes: SFxv_3370

23. Succinate dehydrogenase (irreversible)
   Ubiquinone-8 + Succinate → Fumarate + Ubiquinol-8  (cytosol)
   Genes: sdhC [SFxv_0635] and sdhD [SFxv_0634] and sdhA [SFxv_0633] and sdhB [SFxv_0632]

24. NAD(P) transhydrogenase (periplasm), EC 1.6.1.1
   2 H+ [periplasm] + NADH [cytosol] + NADP+ [cytosol] → 2 H+ [cytosol] + NAD+ [cytosol] + NADPH [cytosol]
   Genes: pntB [SFxv_1819] and pntA [SFxv_1820]

25. Thioredoxin reductase (NADPH), EC 1.8.1.9, 1.6.4.5
   H+ + NADPH + Oxidized thioredoxin → NADP+ + Reduced thioredoxin  (cytosol)
   Genes: (trxA [SFxv_4200] and trxB [SFxv_0917]) or (trxB [SFxv_0917] and trxC [SFxv_2901])

26. Polyphosphate kinase
   ATP + Diphosphate ⇌ ADP + Inorganic triphosphate  (cytosol)
   Genes: ppk [SFxv_2799]

27. Polyphosphate kinase
   ATP + Phosphate ⇌ ADP + Diphosphate  (cytosol)
   Genes: ppk [SFxv_2799]

28. Cytochrome oxidase bd (menaquinol-8: 2 protons) (periplasm)
   2 H+ [cytosol] + Menaquinol 8 [cytosol] + 0.5 O2 [cytosol] → H2O [cytosol] + 2 H+ [periplasm] + Menaquinone 8 [cytosol]
   Genes: appC [SFxv_1062] and appB [SFxv_1063]

29. Glycerol-3-phosphate dehydrogenase (menaquinone-8)
   Glycerol 3-phosphate + Menaquinone 8 → Dihydroxyacetone phosphate + Menaquinol 8  (cytosol)
   Genes: glpA [SFxv_2564] and glpB [SFxv_2565] and glpC [SFxv_2566]

30. Dimethyl sulfoxide reductase (Menaquinol 8) (periplasm)
   Dimethyl sulfoxide [periplasm] + Menaquinol 8 [cytosol] → Dimethyl sulfide [periplasm] + H2O [periplasm] + Menaquinone 8 [cytosol]
   Genes: torZ [SFxv_2137] and torY [SFxv_2138]

31. Hydrogenase (menaquinone8: 2 protons) (periplasm)
   Hydrogen [cytosol] + 2 H+ [cytosol] + Menaquinone 8 [cytosol] → 2 H+ [periplasm] + Menaquinol 8 [cytosol]
   Genes: (hyaA [SFxv_1056] and hyaB [SFxv_1057] and hyaC [SFxv_1058]) or (hybC [SFxv_3337] and hybB [SFxv_3338] and hybA [SFxv_3339] and hybO [SFxv_3340])

32. Nitrate reductase (Menaquinol-8) (periplasm)
   2 H+ [cytosol] + Menaquinol 8 [cytosol] + Nitrate [cytosol] → H2O [cytosol] + 2 H+ [periplasm] + Menaquinone 8 [cytosol] + Nitrite [cytosol]
   Genes: narG [SFxv_1400] and narH [SFxv_1401] and narJ [SFxv_1402] and narI [SFxv_1403]

33. L-Lactate dehydrogenase (menaquinone), EC 1.1.2.3
   L-Lactate + Menaquinone 8 → Menaquinol 8 + Pyruvate  (cytosol)
   Genes: lldD [SFxv_3972] or (ykgE [SFxv_0275] and ykgF [SFxv_0274] and ykgG [SFxv_0273])

34. Quinol monooxygenase (menaquinol 8)
   Menaquinol 8 + 2 O2 → 2 H+ + Menaquinone 8 + 2 Superoxide anion  (cytosol)
   Genes: SFxv_3370

35. NADH dehydrogenase (menaquinone-8 & 0 protons)
   H+ + Menaquinone 8 + NADH → Menaquinol 8 + NAD+  (cytosol)
   Genes: ndh [SFxv_1266]

36. Trimethylamine N-oxide reductase (menaquinol 8) (periplasm)
   H+ [periplasm] + Menaquinol 8 [cytosol] + Trimethylamine N-oxide [periplasm] → H2O [periplasm] + Menaquinone 8 [cytosol] + Trimethylamine [periplasm]
   Genes: torZ [SFxv_2137] and torY [SFxv_2138]

37. NADH dehydrogenase (menaquinone-8 & 3 protons) (periplasm), EC 1.6.5.3
   4 H+ [cytosol] + Menaquinone 8 [cytosol] + NADH [cytosol] → 3 H+ [periplasm] + Menaquinol 8 [cytosol] + NAD+ [cytosol]
   Genes: nuoN [SFxv_2596] and nuoM [SFxv_2597] and nuoL [SFxv_2598] and nuoK [SFxv_2599] and nuoJ [SFxv_2600] and nuoI [SFxv_2601] and nuoH [SFxv_2602] and nuoG [SFxv_2603] and nuoF [SFxv_2604] and nuoE [SFxv_2605] and nuoC [SFxv_2606] and nuoB [SFxv_2607] and nuoA [SFxv_2608]

38. NADPH Quinone Reductase (Menaquinone-8)
   H+ + Menaquinone 8 + NADPH → Menaquinol 8 + NADP+  (cytosol)
   Genes: mdaB [SFxv_3369]

39. Dimethyl sulfoxide reductase (Demethylmenaquinol 8) (periplasm)
   2-Demethylmenaquinol 8 [cytosol] + Dimethyl sulfoxide [periplasm] → 2-Demethylmenaquinone 8 [cytosol] + Dimethyl sulfide [periplasm] + H2O [periplasm]
   Genes: torZ [SFxv_2137] and torY [SFxv_2138]

40. Glycerol-3-phosphate dehydrogenase (demethylmenaquinone-8), EC 1.1.99.5
   2-Demethylmenaquinone 8 + Glycerol 3-phosphate → 2-Demethylmenaquinol 8 + Dihydroxyacetone phosphate  (cytosol)
   Genes: glpA [SFxv_2564] and glpB [SFxv_2565] and glpC [SFxv_2566]

41. Trimethylamine N-oxide reductase (demethylmenaquinol 8) (periplasm)
   2-Demethylmenaquinol 8 [cytosol] + H+ [periplasm] + Trimethylamine N-oxide [periplasm] → 2-Demethylmenaquinone 8 [cytosol] + H2O [periplasm] + Trimethylamine [periplasm]
   Genes: torZ [SFxv_2137] and torY [SFxv_2138]

42. Hydrogenase (Demethylmenaquinone-8: 2 protons) (periplasm), EC 1.18.99.1
   2-Demethylmenaquinone 8 [cytosol] + Hydrogen [cytosol] + 2 H+ [cytosol] → 2-Demethylmenaquinol 8 [cytosol] + 2 H+ [periplasm]
   Genes: (hyaA [SFxv_1056] and hyaB [SFxv_1057] and hyaC [SFxv_1058]) or (hybC [SFxv_3337] and hybB [SFxv_3338] and hybA [SFxv_3339] and hybO [SFxv_3340])

43. NADH dehydrogenase (demethylmenaquinone-8 & 3 protons) (periplasm), EC 1.6.5.3
   2-Demethylmenaquinone 8 [cytosol] + 4 H+ [cytosol] + NADH [cytosol] → 2-Demethylmenaquinol 8 [cytosol] + 3 H+ [periplasm] + NAD+ [cytosol]
   Genes: nuoN [SFxv_2596] and nuoM [SFxv_2597] and nuoL [SFxv_2598] and nuoK [SFxv_2599] and nuoJ [SFxv_2600] and nuoI [SFxv_2601] and nuoH [SFxv_2602] and nuoG [SFxv_2603] and nuoF [SFxv_2604] and nuoE [SFxv_2605] and nuoC [SFxv_2606] and nuoB [SFxv_2607] and nuoA [SFxv_2608]

44. NADH dehydrogenase (demethylmenaquinone-8 & 0 protons)
   2-Demethylmenaquinone 8 + H+ + NADH → 2-Demethylmenaquinol 8 + NAD+  (cytosol)
   Genes: ndh [SFxv_1266]

45. NADPH Quinone Reductase (2-Demethylmenaquinone-8)
   2-Demethylmenaquinone 8 + H+ + NADPH → 2-Demethylmenaquinol 8 + NADP+  (cytosol)
   Genes: mdaB [SFxv_3369]

Subsystem: Oxidative Phosphorylation